Relations of Homo sapiens UGP2 in Comparative Toxicogenomics Database, through Pathway Commons
Pathway Commons computed the links between genes from records about chemicals. Many just mean that two genes share a chemical or a treatment in the cited papers.

UGP2 has its expression controlled by FGF2 [PMID 37664457]; NOG [PMID 27188386].
UGP2 has its state changed by AQP7 [PMID 11972053, 32406909]; AQP9 [PMID 11972053, 19341753, 32406909]; AS3MT [PMID 28537708, 32406909]; CTSL [PMID 23968587, 32406909]; GSTO1 [PMID 16930657, 32406909]; PNP [PMID 12928150, 19248796, 32406909]; SLCO1B1 [PMID 16479312, 32406909].
UGP2 is affected by 2-methylcholine [PMID 21179406]; 2-naphthylamine [PMID 18247414]; 4,4'-sulfonyldiphenol [PMID 34186270]; 5-aza-2'-deoxycytidine [PMID 21095227, 23300844]; Bisphenol B [PMID 34186270]; FR900359 [PMID 37730182]; N(alpha)-methyl-L-tryptophan [PMID 31054353]; Nicotine [PMID 18247414]; Resveratrol [PMID 12002526, 23557933]; acrolein [PMID 32699268]; all-trans-retinoic acid [PMID 33167477]; alpha-pinene [PMID 32699268]; aristolochic acid A [PMID 33212167]; arsenite(3-) [PMID 32406909]; benzo[a]pyrene [PMID 18247414]; bisphenol A [PMID 34186270]; cadmium atom [PMID 35301059]; cadmium dichloride [PMID 24527689]; chenodeoxycholic acid [PMID 33819548]; cinnamaldehyde [PMID 17178418]; cisplatin [PMID 23300844]; copper(II) sulfate [PMID 19549813]; crocidolite asbestos [PMID 24160326]; cyclosporin A [PMID 25562108, 33819548]; deoxycholic acid [PMID 33819548].
UGP2 is affected by dexamethasone [PMID 25047013]; dicrotophos [PMID 28302478]; dorsomorphin [PMID 27188386]; ellagic acid [PMID 12002526]; entinostat [PMID 26272509, 27188386]; flucloxacillin; glycochenodeoxycholic acid [PMID 33819548]; glycocholic acid [PMID 33819548]; glycodeoxycholic acid [PMID 33819548]; haloperidol [PMID 34122009]; ivermectin [PMID 32959892]; obeticholic acid [PMID 27939613]; ozone [PMID 32699268, 35430440]; paracetamol [PMID 21420995, 29067470, 33387578, 33819548]; quercetin [PMID 21632981]; sunitinib [PMID 31533062]; tanespimycin [PMID 31370342]; trichostatin A [PMID 24935251]; triclosan [PMID 30510588]; valproic acid [PMID 17963808, 24935251, 25979313, 27188386]; vanillin [PMID 17178418]; volatile organic compound [PMID 32699268].
UGP2 is in a complex with G3BP1.